The Putative Beta Barrel Porin-5 (BBP5) Superfamily (TC 1.B.68)
============================================================

Transporter Classification Database family. Class 1: Channels/Pores; subclass 1.B: β-Barrel Porins. Superfamily: Outer Membrane Pore-forming Protein I (OMPP-I) Superfamily.

The BBP5 family consists of proteins homologous to the E. coli YfaZ protein. These proteins are predicted to be transmembrane beta barrel porins by the BOMP program, and they show significant sequence similarity to members of the large superfamily of porins. As of 8/2013, no member seems to have been functionally characterized.